SIAH1 (Homo sapiens): relations recorded in PhosphoSitePlus

SIAH1 has its phosphorylation controlled by ATM [PMID 18536714]; ATR [PMID 18536714]; MAP3K5 [PMID 25391652].